EC 3.1.6.6: choline-sulfatase (BRENDA)
Reaction: Choline sulfate + H2O = choline + sulfate
Class: Hydrolases > Acting on ester bonds > Sulfuric-ester hydrolases
Synonyms: sulfatase, choline, choline sulphatase, choline sulfatase, BetC
MetaCyc pathways: choline biosynthesis I; choline-O-sulfate degradation
KEGG pathways: Glycerophospholipid metabolism

Takebe, I. Isolation and characterization of a new enzyme choline sulfatase (1961), J. Biochem., 50, 245-255.
Organisms: Pseudomonas nitroreducens
Natural substrates and products: choline sulfate + H2O -> choline + sulfate (substrate-induced)
Substrates and products: amylose polysulfate + H2O -> amylose + sulfate (slightly hydrolyzed); choline sulfate + H2O -> choline + sulfate
Metals and ions: Ca2+ (slight inhibition); Co2+ (complete inhibition); Cu2+ (complete inhibition); Hg2+ (complete inhibition); Mg2+ (slight inhibition); Mn2+ (slight inhibition); Zn2+ (complete inhibition)
Activators (+): Choline sulfate
Inhibitors (-): choline chloride (some inhibition at higher concentration); F- (partial inhibition); sulfite
KM: 40 mM for Choline sulfate
Specific activity: 0.0714 µmol/min/mg
pH optimum: 8.3
Temperature optimum: 37 °C (assay)
pH stability: 6-10 (most stable at pH 6.6); 6-10 (inactvation af the enzyme at lower pH's, pH 10: about 50% of activity maximum)
Purification: partial

Lucas, J.J.; Burchiel, S.W.; Segel, I.H. Choline sulfatase of Pseudomonas aeruginosa (1972), Arch. Biochem. Biophys., 153, 664-672.
Organisms: Penicillium chrysogenum, Pseudomonas aeruginosa
Reaction and mechanism: choline sulfate + H2O = choline + sulfate (ordered bi-bi mechanism) [Penicillium chrysogenum, Pseudomonas aeruginosa]
Natural substrates and products: choline sulfate + H2O -> choline + sulfate [Penicillium chrysogenum]; choline sulfate + H2O -> choline + sulfate (substrate-induced) [Pseudomonas aeruginosa]
Substrates and products: choline sulfate + H2O => choline + sulfate (reverse reaction not demonstrated) [Penicillium chrysogenum, Pseudomonas aeruginosa]
Metals and ions: Ca2+ (complete inhibition) [Pseudomonas aeruginosa]; Cd2+ (complete inhibition) [Pseudomonas aeruginosa]; Co2+ (complete inhibition) [Pseudomonas aeruginosa]; Cu2+ (complete inhibition) [Pseudomonas aeruginosa]; Mn2+ (complete inhibition) [Pseudomonas aeruginosa]; Zn2+ (complete inhibition) [Pseudomonas aeruginosa]
Activators (+): Choline sulfate [Pseudomonas aeruginosa]
Inhibitors (-): betaine (linear competitive inhibitor) [Pseudomonas aeruginosa]; choline (partial competitive inhibitor) [Penicillium chrysogenum]; choline (uncompetitive inhibitor) [Pseudomonas aeruginosa]; Dimethylamine (uncompetitive inhibitor) [Pseudomonas aeruginosa]; dimethylaminoethanol (uncompetitive inhibitor) [Pseudomonas aeruginosa]; dithiothreitol [Penicillium chrysogenum]; dithiothreitol (after preincubation) [Pseudomonas aeruginosa]; mercaptoethanol [Penicillium chrysogenum]; mercaptoethanol (after preincubation) [Pseudomonas aeruginosa]; methionine (synthesis of the enzyme is repressed) [Pseudomonas aeruginosa]; N-ethylmaleimide [Penicillium chrysogenum, Pseudomonas aeruginosa]; p-chloromercuribenzoate [Penicillium chrysogenum, Pseudomonas aeruginosa]; phosphorylcholine (competitive inhibition) [Pseudomonas aeruginosa]; tetramethylamine (uncompetitive inhibitor) [Pseudomonas aeruginosa]; trimethylamine (uncompetitive inhibitor) [Pseudomonas aeruginosa]
KM: 1.4 mM for Choline sulfate [Pseudomonas aeruginosa]; 8.5 mM for Choline sulfate [Penicillium chrysogenum]
Specific activity: 0.262 µmol/min/mg [Pseudomonas aeruginosa]
Molecular weight: 175000 Da (gel filtration) [Pseudomonas aeruginosa]; 345000 Da (gel filtration) [Penicillium chrysogenum]
pH optimum: 7.5 [Pseudomonas aeruginosa]
Temperature optimum: 30 °C [Pseudomonas aeruginosa]
pH stability: 6-10 [Pseudomonas aeruginosa]
Purification: partial [Pseudomonas aeruginosa]

Scott, J.M.; Spencer, B. Regulation of choline sulphatase synthesis and activity in Aspergillus nidulans (1968), Biochem. J., 106, 471-477.
Organisms: Aspergillus nidulans
Natural substrates and products: choline sulfate + H2O -> choline + sulfate
Substrates and products: choline sulfate + H2O -> choline + sulfate (after sulfur starvation); choline sulfate + H2O -> choline + sulfate (not in sulfur-sufficient mycelia of wild-type)
Inhibitors (-): CN-; cysteine; F- (partial inhibition); phosphate; sulfate (partial inhibition); sulfite
KM: 35 mM for Choline sulfate
Source tissue: mycelium (lyophilized)
pH optimum: 7.5
Temperature optimum: 28 °C (assay)

Burton, E.G.; Metzenberg, R.L. Novel mutation causing derepression of several enzymes of sulfur metabolism in Neurospora crassa (1972), J. Bacteriol., 109, 140-151.
Organisms: Neurospora crassa
Natural substrates and products: choline sulfate + H2O -> choline + sulfate (sulfur metabolism controlled by the Cys-3 and Scon regulatory genes); choline sulfate + H2O -> choline + sulfate (enzyme normally repressed, mutant with derepressed enzyme synthesis)
Substrates and products: choline sulfate + H2O -> choline + sulfate

McGuire, W.G.; Marzluf, G.A. Developmental regulation of choline sulfatase and aryl sulfatase in Neurospora crassa (1974), Arch. Biochem. Biophys., 161, 360-368.
Organisms: Neurospora crassa
Natural substrates and products: choline sulfate + H2O -> choline + sulfate (sulfur metabolism controlled by the Cys-3 and Scon regulatory genes); choline sulfate + H2O -> choline + sulfate (enzyme normally repressed, mutant with derepressed enzyme synthesis)
Substrates and products: choline sulfate + H2O -> choline + sulfate
Inhibitors (-): methionine (synthesis of the enzyme is repressed); sulfate (synthesis of the enzyme is repressed)

Fitzgerald, J.W.; Scott, C.L. Utilization of choline-o-sulphate as a sulphur source for growth by a Pseudomonas isolate (1974), Microbios, 10, 121-131.
Organisms: Pseudomonas sp., Pseudomonas sp. V-A
Protein: V-A [Pseudomonas sp., Pseudomonas sp. V-A]
Natural substrates and products: choline sulfate + H2O -> choline + sulfate (substrate-induced) [Pseudomonas sp., Pseudomonas sp. V-A]
Substrates and products: choline sulfate + H2O -> choline + sulfate [Pseudomonas sp., Pseudomonas sp. V-A]
Activators (+): Choline sulfate [Pseudomonas sp.]
Inhibitors (-): chloramphenicol (synthesis of the enzyme is repressed) [Pseudomonas sp.]; choline chloride (synthesis of the enzyme is repressed during log phase) [Pseudomonas sp.]; cysteine (synthesis of the enzyme is repressed) [Pseudomonas sp.]; methionine (synthesis of the enzyme is repressed) [Pseudomonas sp.]; sulfate (synthesis of the enzyme is repressed) [Pseudomonas sp.]

Gravel, R.A. Choline-o-sulphate utilization in Aspergillus nidulans (1976), Genet. Res., 28, 261-276.
Organisms: Aspergillus nidulans
Natural substrates and products: choline sulfate + H2O -> choline + sulfate

Osteras, M.; Boncompagni, E.; Vincent, N.; Poggi, M.C.; Le Rudulier, D. Presence of a gene encoding choline sulfatase in Sinorhizobium meliloti bet operon: choline-O-sulfate is metabolized into glycine betaine (1998), Proc. Natl. Acad. Sci. USA, 95, 11394-11399.
Organisms: Sinorhizobium meliloti
Natural substrates and products: choline sulfate + H2O -> choline + sulfate (is metabolized into glycine betaine)
Substrates and products: choline sulfate + H2O -> choline + sulfate; phosphorylcholine + H2O -> choline + phosphate (less than 20% activity compared to choline sulfate as substrat)
Activators (+): choline (formation of the enzyme is induced by); Choline sulfate (formation of the enzyme is induced by)
Inhibitors (-): NaCl (slight inhibition at high concentrations); phosphorylcholine (competitive inhibition)

Galvao, T.C.; de Lorenzo, V.; Canovas, D. Uncoupling of choline-O-sulphate utilization from osmoprotection in Pseudomonas putida (2006), Mol. Microbiol., 62, 1643-1654.
Organisms: Pseudomonas putida
Protein: product of betC gene. Enzyme expression is downregulated at high salt concentrations
Natural substrates and products: enzyme is unrelated to osmoprotection
Variants: enzyme deletion mutant still accumulates choline O-sulfate but fails to use it as carbon or nitrogen source

Jovcic, B.; Venturi, V.; Topisirovic, L.; Kojic, M. Inducible expression of choline sulfatase and its regulator BetR in Pseudomonas sp. ATCC19151 (2011), Arch. Microbiol., 193, 399-405.
Organisms: Pseudomonas sp., Pseudomonas sp. ATCC 19151
Protein: D8LAR6 (isolate from sewage with the ability to degrade detergents, e.g. SDS, gene betC) [Pseudomonas sp., Pseudomonas sp. ATCC 19151]
Natural substrates and products: choline-O-sulfate + H2O -> choline + sulfate [Pseudomonas sp., Pseudomonas sp. ATCC 19151]
Function: metabolism (genetic regulation of the enzyme expression, overview) [Pseudomonas sp.]
Expression: transcription of betC and betR is not induced in the presence of high concentration of NaCl [Pseudomonas sp.]; up-regulated (the putative transcriptional regulator BetR activates betC and betR transcription in the presence of choline sulfate, whilst in the absence of choline sulfate BetR represses its own transcription. BetR directly binds to betC-betR intergenic region in vitro, with higher affnity in the presence of choline sulfate as cofactor) [Pseudomonas sp.]
Variants: construction of an enzyme-deficient strain ATCC 19151DELTAbetC and its complementation for choline sulfate utilization by using pLAFRCS cosmid that carries complete choline sulfate operon [Pseudomonas sp.]
Cloning: gene betC and DNA of betC and betR intergenic region, DNA and amino acid sequence determination and analysis, the betC promoter is inducible [Pseudomonas sp.]
Names used: BetC (gene name, the BetC protein belongs to alkPPc superfamily and shares CXPXR sequence with the cysteine sulfatases of group I) [Pseudomonas sp.]; choline sulfatase [Pseudomonas sp.]

Sanchez-Romero, J.J.; Olguin, L.F. Choline sulfatase from Ensifer (Sinorhizobium) meliloti Characterization of the unmodified enzyme (2015), Biochem. Biophys. Rep., 3, 161-168 .
Organisms: Sinorhizobium meliloti
Protein: betC (O69787)
Substrates and products: 4-methylumbelliferyl sulfate + H2O -> methylumbelliferone + sulfate; 4-nitrophenyl sulfate + H2O -> 4-nitrophenol + sulfate; choline sulfate + H2O -> choline + sulfate
Inhibitors (-): choline (competitive with respect to choline sulfate); Choline sulfate (substrate inhibition); not inhibitory: ammonium sulfate up to 70 mM
Ki: 11.4 mM for Choline sulfate (pH 7.5, 25°C); 57.8 mM for choline (pH 7.5, 25°C)
KM: 11.1 mM for Choline sulfate (pH 7.5, 25°C); 11.8 mM for 4-Methylumbelliferyl sulfate (pH 7.5, 25°C); 75.8 mM for 4-nitrophenyl sulfate (pH 7.5, 25°C)
kcat: 0.035 s-1 for 4-nitrophenyl sulfate (pH 7.5, 25°C); 0.043 s-1 for 4-Methylumbelliferyl sulfate (pH 7.5, 25°C); 0.27 s-1 for Choline sulfate (pH 7.5, 25°C)
kcat/KM: 0.00046 mM-1 s-1 for 4-nitrophenyl sulfate (pH 7.5, 25°C); 0.0036 mM-1 s-1 for 4-Methylumbelliferyl sulfate (pH 7.5, 25°C); 0.0243 mM-1 s-1 for Choline sulfate (pH 7.5, 25°C)
Post-translational modification: absence of formylglycine posttranslational modification in active-site cysteine54
Subunits: dimer (2 * 63000, SDS-PAGE, recombinant protein including His-tag, 2 * 59000, MALDI-TOF)
Molecular weight: 118000 Da (MALDI-TOF); 123000 Da (gel filtration)
pH optimum: 6.5
Cloning: expression in Escherichia coli

van Loo, B.; Schober, M.; Valkov, E.; Heberlein, M.; Bornberg-Bauer, E.; Faber, K.; Hyvoenen, M.; Hollfelder, F. Structural and mechanistic analysis of the choline sulfatase from Sinorhizobium melliloti A class I sulfatase specific for an alkyl sulfate ester (2018), J. Mol. Biol., 430, 1004-1023 .
Organisms: Sinorhizobium meliloti
Protein: betC (O69787)
Substrates and products: 4-nitrophenyl methylphosphate + H2O -> 4-nitrophenol + methylphosphate; 4-nitrophenyl methylphosphonate + H2O -> 4-nitrophenol + phosphonate; 4-nitrophenyl phosphate + H2O -> 4-nitrophenol + phosphate; 4-nitrophenyl sulfate + H2O -> 4-nitrophenol + sulfate; choline O-sulfate + H2O -> choline + sulfate; phosphoryl choline + H2O -> choline + phosphate
KM: 0.5 mM for choline O-sulfate (wild-type, pH 7.6, 25°C); 2.1 mM for phosphoryl choline (wild-type, pH 7.6, 25°C); 9.4 mM for choline O-sulfate (mutant C54S, pH 7.6, 25°C); 13.3 mM for choline O-sulfate (mutant H104A, pH 7.6, 25°C); 15 mM for choline O-sulfate (mutant E386L, pH 7.6, 25°C); 19 mM for 4-nitrophenyl sulfate (wild-type, pH 7.6, 25°C); 50 mM for 4-nitrophenyl methylphosphate (wild-type, pH 6.0, 25°C); 67 mM for 4-nitrophenyl methylphosphonate (wild-type, pH 6.0, 25°C)
kcat: 0.004 s-1 for 4-nitrophenyl methylphosphate (wild-type, pH 6.0, 25°C); 0.011 s-1 for choline O-sulfate (mutant C54S, pH 7.6, 25°C); 0.012 s-1 for choline O-sulfate (mutant E386L, pH 7.6, 25°C); 0.027 s-1 for phosphoryl choline (wild-type, pH 7.6, 25°C); 0.035 s-1 for choline O-sulfate (mutant H104A, pH 7.6, 25°C); 0.1 s-1 for 4-nitrophenyl methylphosphonate (wild-type, pH 6.0, 25°C); 0.22 s-1 for 4-nitrophenyl sulfate (wild-type, pH 7.6, 25°C); 2.4 s-1 for choline O-sulfate (wild-type, pH 7.6, 25°C)
kcat/KM: 0.00008 mM-1 s-1 for 4-nitrophenyl methylphosphate (wild-type, pH 6.0, 25°C); 0.0008 mM-1 s-1 for choline O-sulfate (mutant E386L, pH 7.6, 25°C); 0.0012 mM-1 s-1 for choline O-sulfate (mutant C54S, pH 7.6, 25°C); 0.0015 mM-1 s-1 for 4-nitrophenyl methylphosphonate (wild-type, pH 6.0, 25°C); 0.0026 mM-1 s-1 for choline O-sulfate (mutant H104A, pH 7.6, 25°C); 0.012 mM-1 s-1 for 4-nitrophenyl sulfate (wild-type, pH 7.6, 25°C); 0.013 mM-1 s-1 for phosphoryl choline (wild-type, pH 7.6, 25°C); 4.8 mM-1 s-1 for choline O-sulfate (wild-type, pH 7.6, 25°C)
Variants: C54S (mutation in active site residue, significant decrease in activity); E386L (mutation in active site residue, significant decrease in activity); H104A (mutation in active site residue, significant decrease in activity)
Crystal structure: structure to 2.8 A resolution, shows a buried, largely hydrophobic active site. Conserved residue Glu386 plays a role in recognition of the quaternary ammonium group of the choline substrate
Cloning: expression in Escherichia coli
Names used: BetC